MNXR151905: (R)-2-haloacid dehalogenase (configuration-retaining)

Reaction: an (R)-2-haloacid + H2O = HX + (R)-2-Hydroxyacid
Not balanced or not checked.

The same reaction in each source database:
- ModelSEED rxn14240 ((R)-2-haloacid dehalogenase (configuration-retaining)): H2O + (R)-2-Haloacid = HX + (R)-2-Hydroxyacid
